Curated chemical-gene interactions, Comparative Toxicogenomics Database
Organism: organism not stated

The compound binds to protein:
- TNNC1 (PMID 16181825)

Effects on cell and tissue processes:
- the compound results in decreased apoptotic process, in Myocytes, Cardiac (PMID 17878752, 21208156)
- the compound results in decreased regulation of blood pressure, in Cardiovascular System (PMID 12846347, 18922425)
- the compound results in decreased regulation of blood pressure, in Heart (PMID 16316312)
- the compound results in increased vasodilation, in Blood Vessels (PMID 11322869, 11368286, 12846347)
- the compound results in increased vasodilation, in Arteries (PMID 16316312)
- the compound results in increased vasodilation, in Veins (PMID 16316312)

Compound: Simendan (MeSH D000077464)
